Echdc3 (MGI:MGI:1915106)
GO-CAM causal activity model. Organism: Mus musculus.

Other statements:
- Echdc3 (located in mitochondrion (part of brain)) [PMID 14651853]
- Echdc3 (located in mitochondrion (part of heart)) [PMID 14651853]
- Echdc3 (located in mitochondrion (part of liver)) [PMID 14651853]
- Echdc3 (located in mitochondrion (part of metanephros)) [PMID 14651853]
- Echdc3 (located in mitochondrion) [PMID 18614015]